ModelSEED biochemistry: EC 1.14.11 (part 2 of 2)

191 reactions.

Gibberellin A51 <=> 3 H+ + Gibberellin A51-catabolite
  (gibberellin-1),2-oxoglutarate:oxygen oxidoreductase (2beta-hydroxylating), rxn04216; EC 1.14.11.13; KEGG R06343; also called (2beta-hydroxylating); (gibberellin-1),2-oxoglutarate:oxygen oxidoreductase; not balanced as written (CI:2)
Gibberellin A29 <=> 3 H+ + Gibberellin A29-catabolite
  (gibberellin-1),2-oxoglutarate:oxygen oxidoreductase (2beta-hydroxylating), rxn04217; EC 1.14.11.13; KEGG R06344; also called (2beta-hydroxylating); (gibberellin-1),2-oxoglutarate:oxygen oxidoreductase; not balanced as written (CI:2)
Gibberellin A8 => 3 H+ + Gibberellin A8-catabolite
  (gibberellin-1),2-oxoglutarate:oxygen oxidoreductase (2beta-hydroxylating), rxn04218; EC 1.14.11.13; KEGG R06345; also called (2beta-hydroxylating); (gibberellin-1),2-oxoglutarate:oxygen oxidoreductase; not balanced as written (CI:2)
O2 + 2-Oxoglutarate + (6S)-Hydroxyhyoscyamine => H2O + CO2 + Succinate + H+ + Scopolamine
  (6S)-6-Hydroxyhyoscyamine,2-oxoglutarate oxidoreductase (epoxide-forming), rxn02654; EC 1.14.11.14, 1.14.20.13; KEGG R03737; MetaCyc 6-BETA-HYDROXYHYOSCYAMINE-EPOXIDASE-RXN; also called (6S)-6-Hydroxyhyoscyamine,2-oxoglutarate oxidoreductase; (6S)-6beta-hydroxyhyoscyamine,2-oxoglutarate oxidoreductase (epoxide-forming); (epoxide-forming); 6beta-hydroxyhyoscyamine epoxidase
O2 + 2-Oxoglutarate + Anisodamine => H2O + CO2 + Succinate + H+ + Scopolamine
  (6S)-6-Hydroxyhyoscyamine,2-oxoglutarate oxidoreductase (epoxide-forming), rxn15422; EC 1.14.11.14; KEGG R03737
O2 + 2-Oxoglutarate + Peptide L-aspartate <=> CO2 + Succinate + Peptide 3-hydroxy-L-aspartate
  Peptide-L-aspartate,2-oxoglutarate:oxygen oxidoreductase (3-hydroxylating), rxn06576; EC 1.14.11.16; KEGG R04073; also called (3-hydroxylating); Peptide-L-aspartate,2-oxoglutarate:oxygen oxidoreductase
O2 + 2-Oxoglutarate + Protein-L-Aspartates <=> CO2 + Succinate + Peptide-3-hydroxy-L-Aspartates
  peptide-aspartate beta-dioxygenase, rxn20511; EC 1.14.11.16; MetaCyc PEPTIDE-ASPARTATE-BETA-DIOXYGENASE-RXN; also called aspartate beta-hydroxylase; aspartylpeptide beta-dioxygenase; peptide-L-aspartate,2-oxoglutarate:oxygen oxidoreductase (3-hydroxylating)
O2 + 2-Oxoglutarate + Taurine => CO2 + Succinate + Sulfite + Aminoacetaldehyde
  Taurine, 2-oxoglutarate:O2 oxidoreductase (sulfite-forming), rxn03630; EC 1.14.11.17; KEGG R05320; MetaCyc RXN0-299; BiGG TAUDO; Rhea 15909, 15910, 15911, 15912; also called 2-aminoethanesulfonate dioxygenase; Taurine dioxygenase; alpha-ketoglutarate-dependent taurine dioxygenase; taurine dioxygenase
O2 + 2-Oxoglutarate + Phytanoyl-CoA => CO2 + Succinate + 2-Hydroxyphytanoyl-CoA
  phytanoyl-CoA, 2-oxoglutarate:oxygen oxidoreductase (2-hydroxylating), rxn03988; EC 1.14.11.18; KEGG R05722; MetaCyc 1.14.11.18-RXN; also called (2-hydroxylating); phytanoyl-CoA dioxygenase; phytanoyl-CoA hydroxylase; phytanoyl-CoA, 2-oxoglutarate:oxygen oxidoreductase
O2 + 2-Oxoglutarate + Resivit => H2O + CO2 + Succinate + Taxifolin
  leucocyanidin,2-oxoglutarate:oxygen oxidoreductase, rxn03989; EC 1.14.11.19; KEGG R05723
O2 + 2-Oxoglutarate + cis-3,4-Leucopelargonidin => H2O + CO2 + Succinate + Aromadendrin
  leucocyanidin,2-oxoglutarate:oxygen oxidoreductase, rxn04395; EC 1.14.11.19; KEGG R06540
O2 + 2-Oxoglutarate + Resivit => H2O + CO2 + Succinate + cis-Dihydroquercetin
  leucocyanidin,2-oxoglutarate:oxygen oxidoreductase, rxn05094; EC 1.14.11.19; KEGG R07366
O2 + 2-Oxoglutarate + Resivit => H2O + CO2 + Succinate + Dihydroquercetins
  leucocyanidin oxygenase, rxn17062; EC 1.14.11.19; MetaCyc 1.14.11.19-RXN; also called anthocyanidin synthase; leucocyanidin,2-oxoglutarate:oxygen oxidoreductase
O2 + 2-Oxoglutarate + Deacetoxyvindoline => CO2 + Succinate + Deacetylvindoline
  desacetoxyvindoline,2-oxoglutarate:oxygen oxidoreductase (4b-hydroxylating), rxn04088; EC 1.14.11.20; KEGG R05857; MetaCyc 1.14.11.20-RXN; Rhea 18973, 18974, 18975, 18976; also called (4b-hydroxylating); D17H; deacetoxyvindoline 4-hydroxylase; deacetoxyvindoline,2-oxoglutarate:oxygen oxidoreductase (4beta-hydroxylating)
O2 + 2-Oxoglutarate + Deoxyamidinoproclavaminate => CO2 + Succinate + Amidinoproclavaminate
  deoxyamidinoproclavaminate,2-oxoglutarate:oxygen oxidoreductase (3-hydroxylating), rxn03763; EC 1.14.11.21; KEGG R05466; MetaCyc 1.14.11.21-RXN; Rhea 20021, 20022, 20023, 20024; also called (3-hydroxylating); Deoxyamidinoproclavaminate,2-oxoglutarate:oxygen oxidoreductase; clavaminate synthase; clavaminate synthase 2
O2 + 2-Oxoglutarate + Proclavaminate => H2O + CO2 + Succinate + Dihydroclavaminate
  proclavaminate,2-oxoglutarate:oxygen oxidoreductase (cyclyzing), rxn03765; EC 1.14.11.21; KEGG R05468; MetaCyc RXN-6266; Rhea 12773, 12774, 12775, 12776; also called clavaminate synthase; clavaminate synthase 2; clavaminic acid synthase; deoxyamidinoproclavaminate,2-oxoglutarate:oxygen oxidoreductase (3-hydroxylating)
O2 + 2-Oxoglutarate + Dihydroclavaminate => H2O + CO2 + Succinate + Clavaminate
  dihydroclavaminate,2-oxoglutarate:oxygen oxidoreductase (desaturating), rxn03766; EC 1.14.11.21; KEGG R05469; MetaCyc RXN-6267; Rhea 19785, 19786, 19787, 19788; also called clavaminate synthase; clavaminate synthase 2; clavaminic acid synthase; deoxyamidinoproclavaminate,2-oxoglutarate:oxygen oxidoreductase (3-hydroxylating)
O2 + 2-Oxoglutarate + Naringenin => H2O + CO2 + Succinate + H+ + Apigenin
  flavanone,2-oxoglutarate:oxygen oxidoreductase (dehydrating), rxn01768; EC 1.14.11.22; KEGG R02445; MetaCyc RXN-7686; Rhea 32755, 32756, 32757, 32758
O2 + 2-Oxoglutarate + Eriodictyol => H2O + CO2 + Succinate + H+ + Luteolin
  flavanone,2-oxoglutarate:oxygen oxidoreductase (dehydrating), rxn02564; EC 1.14.11.22, 1.14.20.5; KEGG R03590; MetaCyc RXN-7687
O2 + 2-Oxoglutarate + Dihydrotricetin => H2O + CO2 + Succinate + H+ + Tricetin
  flavanone,2-oxoglutarate:oxygen oxidoreductase (dehydrating), rxn04406; EC 1.14.11.22; KEGG R06551
O2 + 2-Oxoglutarate + Flavanone => H2O + CO2 + Succinate + Flavone
  flavanone,2-oxoglutarate:oxygen oxidoreductase (dehydrating), rxn05095; EC 1.14.11.22; KEGG R07367
O2 + 2-Oxoglutarate + Pinocembrin => H2O + CO2 + Succinate + H+ + Chrysin
  flavanone,2-oxoglutarate:oxygen oxidoreductase (dehydrating), rxn07870; EC 1.14.11.22; KEGG R08081; MetaCyc RXN-8379
O2 + 2-Oxoglutarate + (2S)-Flavanone => H2O + CO2 + Succinate + Flavone
  flavanone,2-oxoglutarate:oxygen oxidoreductase (dehydrating), rxn15675; EC 1.14.11.22; KEGG R07367
O2 + 2-Oxoglutarate + Naringenin => H2O + CO2 + Succinate + H+ + Apigenin
  RXN-7686.c, rxn24378; EC 1.14.11.22; MetaCyc RXN-7686
O2 + 2-Oxoglutarate + FLAVANONES <=> H2O + CO2 + Succinate + Flavones
  flavanone,2-oxoglutarate:oxygen oxidoreductase (dehydrating), rxn24554; EC 1.14.11.22; MetaCyc RXN-8000; also called flavone synthase
O2 + 2-Oxoglutarate + Naringenin => H2O + CO2 + Succinate + H+ + Apigenin
  RXN-7686, rxn30920; EC 1.14.11.22; KEGG R02445; MetaCyc RXN-7686; Rhea 32755, 32756, 32757, 32758; also called flavanone,2-oxoglutarate:oxygen oxidoreductase (dehydrating); obsolete duplicate of rxn01768
O2 + 2-Oxoglutarate + Eriodictyol => H2O + CO2 + Succinate + H+ + Luteolin
  RXN-7687, rxn30921; EC 1.14.11.22, 1.14.20.5; KEGG R03590; MetaCyc RXN-7687; also called flavanone,2-oxoglutarate:oxygen oxidoreductase (dehydrating); obsolete duplicate of rxn02564
O2 + 2-Oxoglutarate + Taxifolin => H2O + CO2 + Succinate + Quercetin
  dihydroflavonol,2-oxoglutarate:oxygen oxidoreductase, rxn01559; EC 1.14.11.23; KEGG R02160; MetaCyc RXN-527; Rhea 61136, 61137, 61138, 61139
O2 + 2-Oxoglutarate + Aromadendrin => H2O + CO2 + Succinate + H+ + Luteolin
  dihydroflavonol,2-oxoglutarate:oxygen oxidoreductase, rxn02241; EC 1.14.11.23; KEGG R03126; MetaCyc RXN1F-93
O2 + 2-Oxoglutarate + Ampelopsin => H2O + CO2 + Succinate + H+ + Myricetin
  dihydroflavonol,2-oxoglutarate:oxygen oxidoreductase, rxn04394; EC 1.14.11.23, 1.14.20.6; KEGG R06539; MetaCyc RXN-8450; Rhea 61140, 61141, 61142, 61143
O2 + 2-Oxoglutarate + Dihydroflavonol => H2O + CO2 + Succinate + Flavonol
  dihydroflavonol,2-oxoglutarate:oxygen oxidoreductase, rxn05096; EC 1.14.11.23; KEGG R07368
O2 + 2-Oxoglutarate + Pinobanksin => H2O + CO2 + Succinate + H+ + Galangin
  dihydroflavonol,2-oxoglutarate:oxygen oxidoreductase, rxn07871; EC 1.14.11.23; KEGG R08082
O2 + 2-Oxoglutarate + Dihydroflavonols <=> H2O + CO2 + Succinate + H+ + Flavonols
  dihydroflavonol,2-oxoglutarate:oxygen oxidoreductase, rxn24553; EC 1.14.11.23; MetaCyc RXN-7999; also called flavonol synthase
O2 + 2-Oxoglutarate + Taxifolin => H2O + CO2 + Succinate + Quercetin
  RXN-527.r, rxn28308; EC 1.14.11.23; KEGG R02160; MetaCyc RXN-527; Rhea 61136, 61137, 61138, 61139; also called dihydroflavonol,2-oxoglutarate:oxygen oxidoreductase; obsolete duplicate of rxn01559
O2 + 2-Oxoglutarate + Dihydroflavonols <=> H2O + CO2 + Succinate + H+ + Flavonols
  RXN-7999.r, rxn28379; EC 1.14.11.23; MetaCyc RXN-7999; also called dihydroflavonol,2-oxoglutarate:oxygen oxidoreductase; flavonol synthase; obsolete duplicate of rxn24553
O2 + 2-Oxoglutarate + Aromadendrin => H2O + CO2 + Succinate + H+ + Kaempferol
  RXN1F-93.r, rxn28380; EC 1.14.11.23; KEGG R03126; MetaCyc RXN1F-93; Rhea 61132, 61133, 61134, 61135
O2 + 2-Oxoglutarate + 2'-Deoxymugineic acid => CO2 + Succinate + Mugineic acid
  2'-deoxymugineic acid,2-oxoglutarate:oxygen oxidoreductase(2-hydroxylating), rxn04966; EC 1.14.11.24; KEGG R07185; MetaCyc 1.14.11.24-RXN; Rhea 12200, 12201, 12202, 12203; also called 2'-deoxymugineic acid,2-oxoglutarate:oxygen; 2'-deoxymugineic acid,2-oxoglutarate:oxygen oxidoreductase (2-hydroxylating); 2'-deoxymugineic-acid 2'-dioxygenase; IDS3
O2 + 2-Oxoglutarate + Mugineic acid => CO2 + Succinate + 3-Epihydroxymugineic acid
  mugineic acid,2-oxoglutarate:oxygen oxidoreductase (3-hydroxylating), rxn04967; EC 1.14.11.25; KEGG R07186; MetaCyc RXN-7982; Rhea 14509, 14510, 14511, 14512; also called IDS2; mugineic-acid 3-dioxygenase
O2 + 2-Oxoglutarate + 2'-Deoxymugineic acid => CO2 + Succinate + 3-Epihydroxy-2'-deoxymugineic acid
  2'-deoxymugineic acid,2-oxoglutarate:oxygen oxidoreductase (3-hydroxylating), rxn04968; EC 1.14.11.25; KEGG R07187; MetaCyc RXN-7983; Rhea 20065, 20066, 20067, 20068; also called (3-hydroxylating); 2'-deoxymugineic acid,2-oxoglutarate:oxygen oxidoreductase; IDS2; mugineic acid,2-oxoglutarate:oxygen oxidoreductase (3-hydroxylating)
O2 + 2-Oxoglutarate + DAOC => CO2 + Succinate + Deacetylcephalosporin C
  R05229, rxn03544; EC 1.14.11.26; KEGG R05229; MetaCyc 1.14.11.26-RXN; Rhea 16805, 16806, 16807, 16808; also called 3'-methylcephem hydroxylase; DACS; DAOC hydroxylase; deacetoxycephalosporin C hydroxylase
O2 + 2-Oxoglutarate + Protein N6,N6-dimethyl-L-lysine <=> CO2 + Succinate + Formaldehyde + Protein N6-methyl-L-lysine
  protein-N6,N6-dimethyl-L-lysine,2-oxoglutarate:oxygen oxidoreductase, rxn16352; EC 1.14.11.27; KEGG R09510; MetaCyc RXN-8660; also called H3-K36-specific demethylase; JHDM1A; JmjC domain-containing histone demethylase 1A; [histone-H3]-lysine-36 demethylase; not balanced as written (MI:C:1/N:1/O:1|CI:-1)
O2 + 2-Oxoglutarate + Protein N6-methyl-L-lysine <=> CO2 + Succinate + Formaldehyde + Protein lysine
  protein-N6-methyl-L-lysine,2-oxoglutarate:oxygen oxidoreductase, rxn16353; EC 1.14.11.27; KEGG R09511
2 O2 + 2 2-Oxoglutarate + Protein N6,N6-dimethyl-L-lysine <=> 2 CO2 + 2 Succinate + 2 Formaldehyde + Protein-L-lysine
  [histone-H3]-lysine-36 demethylase, rxn23450; EC 1.14.11.27; MetaCyc RXN-13186
O2 + 2-Oxoglutarate + L-Proline => CO2 + Succinate + cis-3-Hydroxy-L-proline
  L-proline,2-oxoglutarate:oxygen oxidoreductase (3-hydroxylating), rxn16416; EC 1.14.11.28; KEGG R09572; MetaCyc 1.14.11.28-RXN; Rhea 20265, 20266, 20267, 20268
O2 + 2-Oxoglutarate + L-Proline => CO2 + Succinate + trans-L-3-Hydroxyproline
  L-proline,2-oxoglutarate:oxygen oxidoreductase (3-hydroxylating), rxn17064; EC 1.14.11.28; MetaCyc 1.14.11.28-RXN; also called P-3-H; proline 3-hydroxylase
O2 + 2-Oxoglutarate + HIF-Alpha <=> CO2 + Succinate + 4-hydroxy-L-proline-HIF-Alpha
  HIF hydroxylase, rxn21632; EC 1.14.11.29; MetaCyc RXN-11320; also called hypoxia-inducible factor-L-proline, 2-oxoglutarate:oxygen oxidoreductase (4-hydroxylating); hypoxia-inducible factor-proline dioxygenase; not balanced as written (CPDFORMERROR)
O2 + 2-Oxoglutarate + HIF-Alpha <=> CO2 + Succinate + 4-hydroxy-L-proline-HIF-Alpha
  HIF hydroxylase, rxn21633; EC 1.14.11.29; MetaCyc RXN-11320; also called hypoxia-inducible factor-L-proline, 2-oxoglutarate:oxygen oxidoreductase (4-hydroxylating); hypoxia-inducible factor-proline dioxygenase; not balanced as written (CPDFORMERROR); obsolete duplicate of rxn21632
O2 + 2-Oxoglutarate + HIF-Alpha <=> CO2 + Succinate
  unnamed reaction, rxn42125; EC 1.14.11.29, 1.14.11.30; MetaCyc RXN-11320, RXN-11321; not balanced as written (CPDFORMERROR)
O2 + 2-Oxoglutarate + HIF-Alpha <=> CO2 + Succinate + 3-hydroxy-L-asparagine-HIF-Alpha
  HIF hydroxylase, rxn21634; EC 1.14.11.30; MetaCyc RXN-11321; also called hypoxia-inducible factor-L-asparagine, 2-oxoglutarate:oxygen oxidoreductase (4-hydroxylating); hypoxia-inducible factor-asparagine dioxygenase; not balanced as written (CPDFORMERROR)
Morphinone <=> Oripavine
  Oripavine,2-oxoglutarate:oxygen oxidoreductase (6-O-demethylating), rxn02627; EC 1.14.11.31; KEGG R03698; MetaCyc RXN-8151; not balanced as written (MI:C:1/H:2)
Neopinone <=> Thebaine
  thebaine,2-oxoglutarate:oxygen oxidoreductase (6-O-demethylating), rxn03475; EC 1.14.11.31; KEGG R05126; MetaCyc RXN-8147; also called T6ODM; thebaine 6-O-demethylase; not balanced as written (MI:C:1/H:2)
O2 + 2-Oxoglutarate + Thebaine => CO2 + Succinate + Formaldehyde + Neopinone
  thebaine,2-oxoglutarate:oxygen oxidoreductase (6-O-demethylating), rxn39484; EC 1.14.11.31; KEGG R05126; MetaCyc RXN-8147; Rhea 27477, 27478, 27479, 27480
Thebaine <=> Oripavine
  thebaine,2-oxoglutarate:oxygen oxidoreductase (3-O-demethylating), rxn03476; EC 1.14.11.32; KEGG R05127; MetaCyc RXN-8149; not balanced as written (MI:C:-1/H:-2)
O2 + 2-Oxoglutarate + Codeine => CO2 + Succinate + Formaldehyde + Morphine
  codeine,2-oxoglutarate:oxygen oxidoreductase (3-O-demethylating), rxn16239; EC 1.14.11.32; KEGG R09402; MetaCyc RXN-8152; Rhea 27413, 27414, 27415, 27416; also called CODM; codeine 3-O-demethylase; codeine O-demethylase
O2 + 2-Oxoglutarate + Thebaine => CO2 + Succinate + Formaldehyde + Oripavine
  thebaine,2-oxoglutarate:oxygen oxidoreductase (3-O-demethylating), rxn39485; EC 1.14.11.32; KEGG R05127; MetaCyc RXN-8149
O2 + 2-Oxoglutarate + Methylated-DNA-Bases <=> CO2 + Succinate + Formaldehyde + H+ + Nucleobases-in-DNA
  DNA oxidative demethylase, rxn22814; EC 1.14.11.33; MetaCyc RXN-12353; also called alkB (gene name); alkylated DNA repair protein; alpha-ketoglutarate-dependent dioxygenase ABH1; methyl DNA-base, 2-oxoglutarate:oxygen oxidoreductase (formaldehyde-forming); not balanced as written (CI:1)
O2 + 2-Oxoglutarate + N1-methyladenine => CO2 + Succinate + Formaldehyde + H+ + Adenine
  RXN0-984.c, rxn26485; EC 1.14.11.33; MetaCyc RXN0-984
O2 + 2-Oxoglutarate + N3-methylcytosine => CO2 + Succinate + Formaldehyde + Cytosine
  RXN0-985.c, rxn26486; EC 1.14.11.33; MetaCyc RXN0-985
O2 + 2-Oxoglutarate + 1-ethyladenine => CO2 + Succinate + H+ + Acetaldehyde + Adenine
  RXN0-986.c, rxn26487; EC 1.14.11.33; MetaCyc RXN0-986
O2 + 2-Oxoglutarate + 1-methyl-dATP => CO2 + Succinate + Formaldehyde + H+ + dATP
  unnamed reaction, rxn40936; EC 1.14.11.33; MetaCyc RXN0-7280
O2 + 2-Oxoglutarate + L-Arginine => H2O + CO2 + Succinate + H+ + 1-Pyrroline-5-carboxylate + Guanidine
  L-arginine,2-oxoglutarate:oxygen oxidoreductase (succinate-forming), rxn16627; EC 1.14.11.34, 1.14.20.7; KEGG R09785; MetaCyc RXN-13396; Rhea 31535, 31536, 31537, 31538; also called 2-oxoglutarate/L-arginine monooxygenase/decarboxylase (succinate-forming); L-arginine,2-oxoglutarate:oxygen 5-oxidoreductase (1-pyrroline-5-carboxylate-forming)
O2 + 2-Oxoglutarate + 1-Deoxypentalenate => CO2 + Succinate + 1-Deoxy-11beta-hydroxypentalenate
  1-deoxypentalenic acid,2-oxoglutarate:oxygen oxidoreductase, rxn40046; EC 1.14.11.35; KEGG R10157
O2 + 2-Oxoglutarate + Pentalenolactone D => H2O + CO2 + Succinate + Pentalenolactone E
  pentalenolactone-D,2-oxoglutarate:oxygen oxidoreductase, rxn40034; EC 1.14.11.36; KEGG R10143
2 O2 + 2 2-Oxoglutarate + pentalenolactone D => H2O + 2 CO2 + 2 Succinate + pentalenolactone F
  unnamed reaction, rxn48098; EC 1.14.11.36; MetaCyc RXN-13751; Rhea 34579, 34580, 34581, 34582
O2 + 2-Oxoglutarate + Bekanamycin => CO2 + NH3 + Succinate + 2'-Dehydrokanamycin A
  kanamycin-B,2-oxoglutarate:oxygen oxidoreductase (deaminating, 2'-hydroxylating), rxn40146; EC 1.14.11.37; KEGG R10312; MetaCyc RXN-14401; Rhea 35831, 35832, 35833, 35834
2 O2 + 2-Oxoglutarate + AH2 + Fumitremorgin B <=> H2O + CO2 + Succinate + A + Verruculogen
  fumitremorgin B,2-oxoglutarate:oxygen oxidoreductase (verruculogen-forming), rxn40242; EC 1.14.11.38; KEGG R10445; not balanced as written (MI:H:2/N:1/R:1)
2 O2 + 2-Oxoglutarate + Donor-H2 + Fumitremorgin B <=> H2O + CO2 + Succinate + Verruculogen + Acceptor
  unnamed reaction, rxn48119; EC 1.14.11.38; MetaCyc RXN-14407; not balanced as written (CPDFORMERROR)
O2 + 2-Oxoglutarate + L-Asparagine => CO2 + Succinate + (2S,3S)-3-Hydroxyasparagine
  L-asparagine,2-oxoglutarate:oxygen oxidoreductase (3-hydroxylating), rxn40243; EC 1.14.11.39; KEGG R10446; MetaCyc RXN-14123; Rhea 25772, 25773, 25774, 25775
O2 + 2-Oxoglutarate + L-Enduracididine => CO2 + Succinate + (3S)-3-Hydroxy-L-enduracididine
  L-enduracididine,2-oxoglutarate:O2 oxidoreductase (3-hydroxylating), rxn40218; EC 1.14.11.40; KEGG R10413; MetaCyc RXN-14541; Rhea 36603, 36604, 36605, 36606
O2 + 2-Oxoglutarate + L-Arginine => CO2 + Succinate + beta-Hydroxyarginine
  L-arginine,2-oxoglutarate:oxygen oxidoreductase ((3S)-hydroxylating), rxn16204; EC 1.14.11.41; KEGG R09363; MetaCyc RXN-14542; Rhea 36607, 36608, 36609, 36610
O2 + 2-Oxoglutarate + 7-[(3S)-(3-Amino-3-carboxypropyl)]wyosine in tRNA(Phe) <=> CO2 + Succinate + H+ + 7-(2-Hydroxy-3-amino-3-carboxypropyl)wyosine in tRNA(Phe)
  tRNAPhe 7-(3-amino-3-carboxypropyl)wyosine37,2-oxoglutarate:oxygen oxidoreductase (2-hydroxylating), rxn40298; EC 1.14.11.42; KEGG R10522
O2 + 2-Oxoglutarate + yW-72 <=> CO2 + Succinate + OHyWstar-tRNA
  unnamed reaction, rxn41274; EC 1.14.11.42; MetaCyc RXN-14538
O2 + 2-Oxoglutarate + (S)-(2,4-Dichlorophenoxy)propanoate => CO2 + Pyruvate + Succinate + 2,4-Dichlorophenol
  (S)-2-(4-chloro-2-dichlorophenoxy)propanoate,2-oxoglutarate:oxygen oxidoreductase (pyruvate-forming), rxn40274; EC 1.14.11.43; KEGG R10487; MetaCyc RXN-14821; Rhea 37827, 37828, 37829, 37830
O2 + 2-Oxoglutarate + (S)-2-(4-Chloro-2-methylphenoxy)propanoate => CO2 + Pyruvate + Succinate + 4-Chloro-2-methylphenol
  (S)-2-(4-chloro-2-methylphenoxy)propanoate,2-oxoglutarate:oxygen oxidoreductase (pyruvate-forming), rxn40303; EC 1.14.11.43; KEGG R10527; MetaCyc RXN-14820; Rhea 37831, 37832, 37833, 37834
O2 + 2-Oxoglutarate + Mecoprop-P => CO2 + Pyruvate + Succinate + 4-Chloro-2-methylphenol
  (R)-2-(4-chloro-2-methylphenoxy)propanoate,2-oxoglutarate:oxygen oxidoreductase (pyruvate-forming), rxn40310; EC 1.14.11.44; KEGG R10539; MetaCyc RXN-14822; Rhea 37815, 37816, 37817, 37818
O2 + 2-Oxoglutarate + L-Isoleucine => CO2 + Succinate + (4S)-4-Hydroxy-L-isoleucine
  L-isoleucine,2-oxoglutarate:oxygen oxidoreductase (4-hydroxylating), rxn40457; EC 1.14.11.45; KEGG R10723; MetaCyc RXN-13635; Rhea 41448, 41449, 41450, 41451
O2 + 2-Oxoglutarate + Ciliatine => CO2 + Succinate + 1-Hydroxy-2-aminoethylphosphonate
  (2-aminoethyl)phosphonate,2-oxoglutarate:oxygen oxidoreductase (1-hydroxylating), rxn40458; EC 1.14.11.46; KEGG R10724; MetaCyc RXN-15311; Rhea 41440, 41441, 41442, 41443
O2 + 2-Oxoglutarate + Cytochrome-c-arginines <=> CO2 + Succinate + 50S-Ribo-protein-L16-Hydroxylarginine
  unnamed reaction, rxn45593; EC 1.14.11.47; MetaCyc RXN0-7090
O2 + 2-Oxoglutarate + XAN => CO2 + Succinate + Urate
  unnamed reaction, rxn40611; EC 1.14.11.48; MetaCyc RXN-15841; Rhea 43120, 43121, 43122, 43123
O2 + 2-Oxoglutarate + UMP => Phosphate + CO2 + Succinate + 5'-dehydrouridine
  unnamed reaction, rxn47621; EC 1.14.11.49; MetaCyc RXN-14397; Rhea 46500, 46501, 46502, 46503
O2 + 2-Oxoglutarate + DNA-6-Methyl-Amino-Purines <=> CO2 + Succinate + Formaldehyde + DNA-Adenines
  unnamed reaction, rxn47346; EC 1.14.11.51; MetaCyc RXN-17812
O2 + 2-Oxoglutarate + Valimon => CO2 + Succinate + H+ + (1R,2R,3S,4S,5R,6S)-2,3,5-trihydroxy-6-(hydroxymethyl)-4-{[(1S,4R,5S,6S)-4,5,6-trihydroxy-3-(hydroxymethyl)cyclohex-2-en-1-yl]amino}cyclohexyl beta-D-glucopyranoside
  unnamed reaction, rxn41049; EC 1.14.11.52; MetaCyc RXN-17381; Rhea 48752, 48753, 48754, 48755
O2 + 2-Oxoglutarate + 23S-rRNA-N6-methyladenine1618 <=> CO2 + Succinate + Formaldehyde + 16S-rRNA-adenine1408
  unnamed reaction, rxn40667; EC 1.14.11.53; MetaCyc RXN-17811
O2 + 2-Oxoglutarate + tRNA containing N1-methyladenine <=> CO2 + Succinate + Formaldehyde + H+ + 16S-rRNA-adenine1408
  unnamed reaction, rxn47067; EC 1.14.11.54; MetaCyc RXN-17810, RXN-21233
O2 + 2-Oxoglutarate + L-Proline => CO2 + Succinate + L-Hydroxyproline
  unnamed reaction, rxn46612; EC 1.14.11.56; MetaCyc RXN-14244; Rhea 32127, 32128, 32129, 32130
O2 + 2-Oxoglutarate + ORNITHINE-LIPIDS <=> CO2 + Succinate + 2-OH-Ornithine-Lipids
  unnamed reaction, rxn46856; EC 1.14.11.58; MetaCyc RXN-18677
O2 + 2-Oxoglutarate + (2R)-4-hydroxy-3-oxo-3,4-dihydro-2H-1,4-benzoxazin-2-yl beta-D-glucopyranoside => CO2 + Succinate + (2R)-4,7-dihydroxy-3-oxo-3,4-dihydro-2H-1,4-benzoxazin-2-yl beta-D-glucopyranoside
  DIBOA-glucoside dioxygenase, rxn24194; EC 1.14.11.59, 1.14.20.2; MetaCyc RXN-6685; also called 2,4-dihydroxy-1,4-benzoxazin-3-one-glucoside dioxygenase